A KEGG ortholog group

Pathways
  Rap1 signaling pathway (map04015)
  cAMP signaling pathway (map04024)
  Endocytosis (map04144)

Functional classification
  KEGG Orthology (KO) > Brite Hierarchies > Protein families: genetic information processing > Membrane trafficking
  Membrane trafficking > Endocytosis > Arf GTPases and associated proteins > Arf associated proteins
  Membrane trafficking > Others > Rho GTPase associated proteins > Rho GTPase-activating proteins

This ortholog is Arf-GAP with Rho-GAP domain, ANK repeat and PH domain-containing protein 3.
KEGG ortholog K12490
Symbol: ARAP3

Genes in model organisms
  Homo sapiens (human): ARAP2, ARAP1, ARAP3
  Mus musculus (house mouse): Arap3
  Rattus norvegicus (rat): Arap3
  Danio rerio (zebrafish): arap3

References
  Krugmann S et al. ARAP3 is a PI3K- and rap-regulated GAP for RhoA. Curr Biol 14:1380-4 (2004) doi:10.1016/j.cub.2004.07.058
  Krugmann S et al. Identification of ARAP3, a novel PI3K effector regulating both Arf and Rho GTPases, by selective capture on phosphoinositide affinity matrices. Mol Cell 9:95-108 (2002) doi:10.1016/S1097-2765(02)00434-3
